Polymorphism in various potential genes on polycystic ovary syndrome susceptibility and pathogenesis
The role of polymorphism in various potential genes on polycystic ovary syndrome susceptibility and pathogenesis. Hiral Chaudhary, et al. J Ovarian Res. 2021;14:125. PMC8466925, F2

Schematic diagram of Steroidogenesis pathway and the enzymes involved in the biosynthesis. Abbreviations: LHCGR, luteinizing hormone/choriogonadotropin receptor; LDL, low-density lipoprotein; LDL receptor, low-density lipoprotein receptor; 3βHSD, 3β-hydroxysteroid dehydrogenase; StAR, steroidogenic acute regulatory protein; cAMP, cyclic adenosine monophosphate; ATP, adenosine triphosphate; FSH, follicle-stimulating hormone; FSHR, follicle-stimulating hormone receptor; LH, luteinizing hormone; CYP, Cytochrome P450; 17βHSD, 17β-hydroxysteroid dehydrogenase; DHEA, dehydroepiandrosterone; AR, androgen receptor; SHBG, sex hormone-binding globulin

Text mining of the figure suggests these Homo sapiens genes: LHCGR, AR, SHBG, STAR, FSHR
